One subsystem of Jerby2010_Liver_Metabolism (BioModels MODEL1009150002), a genome-scale metabolic model of an unnamed organism: 86 reactions and 24 genes.

- Hydrogen cyanide [cytoplasm] <=> Hydrogen cyanide [mitochondrion]. Cyanide transport via diffusion (mitochondrial), no gene assigned.
- Formate [mitochondrion] <=> Formate [cytoplasm]. formate mitochondrial transport, no gene assigned.
- 10-formyltetrahydrofolate-[Glu](7) [mitochondrion] => 10-formyltetrahydrofolate-[Glu](7) [cytoplasm]. 7-glutamyl-10FTHF transport, mitochondrial, no gene assigned.
- Acetoacetate [cytoplasm] + H+ [cytoplasm] <=> Acetoacetate [mitochondrion] + H+ [mitochondrion]. Acetoacetate mitochondrial transport via H+ symport, encoded by 6566.1.
- Citrate [cytoplasm] + Phosphoenolpyruvate [mitochondrion] <=> Citrate [mitochondrion] + Phosphoenolpyruvate [cytoplasm]. citrate transport, mitochondrial, encoded by 6576.1.
- Citrate [cytoplasm] + L-Malate [mitochondrion] <=> Citrate [mitochondrion] + L-Malate [cytoplasm]. citrate transport, mitochondrial, encoded by 6576.1.
- L-Malate [cytoplasm] + Sulfite [mitochondrion] <=> L-Malate [mitochondrion] + Sulfite [cytoplasm]. Malate:sulfite antiport, mitochondrial, encoded by 1468.1.
- L-Malate [cytoplasm] + Thiosulfate [mitochondrion] <=> L-Malate [mitochondrion] + Thiosulfate [cytoplasm]. Malate:thiosulfate antiport, mitochondrial, encoded by 1468.1.
- Fumarate [cytoplasm] + Thiosulfate [mitochondrion] <=> Fumarate [mitochondrion] + Thiosulfate [cytoplasm]. Fumarate:thiosulfate antiport, mitochondrial, encoded by 1468.1.
- Fumarate [cytoplasm] + Phosphate [mitochondrion] <=> Fumarate [mitochondrion] + Phosphate [cytoplasm]. fumarate transport, mitochondrial, encoded by 1468.1.
- Fumarate [cytoplasm] + Sulfite [mitochondrion] <=> Fumarate [mitochondrion] + Sulfite [cytoplasm]. Fumarate:sulfite antiport, mitochondrial, encoded by 1468.1.
- O-Acetylcarnitine [cytoplasm] => O-Acetylcarnitine [mitochondrion]. O-acetylcarnintine transport into mitochondria via diffusion, encoded by 788.1.
- 7,8-Dihydrofolate [cytoplasm] <=> 7,8-Dihydrofolate [mitochondrion]. dihydrofolate reversible mitochondrial transport, no gene assigned.
- Acetone [cytoplasm] + H+ [cytoplasm] <=> Acetone [mitochondrion] + H+ [mitochondrion]. acetone mitochondrial transport via proton symport, encoded by 6566.1.
- Phosphate [mitochondrion] + Succinate [cytoplasm] <=> Phosphate [cytoplasm] + Succinate [mitochondrion]. succinate transport, mitochondrial, encoded by 1468.1.
- Glycine betaine [mitochondrion] <=> Glycine betaine [cytoplasm]. Glycine betaine transport via diffusion (mitochondria to cytosol), no gene assigned.
- 27-Hydroxycholesterol [endoplasmic_reticulum] <=> 27-Hydroxycholesterol [mitochondrion]. 27 hydroxy cholesterol transport, no gene assigned.
- Sarcosine [cytoplasm] => Sarcosine [mitochondrion]. Sarcosine transport (mitochondrial), no gene assigned.
- L-Leucine [cytoplasm] <=> L-Leucine [mitochondrion]. leucine mitochondrial transport, no gene assigned.
- ATP [cytoplasm] + H2O [cytoplasm] + phosphatidylserine (homo sapiens) [cytoplasm] => ADP [cytoplasm] + H+ [cytoplasm] + Phosphate [cytoplasm] + phosphatidylserine (homo sapiens) [mitochondrion]. phosphatidylserine flippase, encoded by (10396.1) or (57194.1).
- 4-Aminobutanoate [cytoplasm] <=> 4-Aminobutanoate [mitochondrion]. 4-aminobutanoate mitochondrial transport via diffusion, no gene assigned.
- dTTP [cytoplasm] + dUDP [mitochondrion] => dTTP [mitochondrion] + dUDP [cytoplasm]. dTTP transport via dUDP antiport, encoded by 60386.1.
- L-Isoleucine [cytoplasm] <=> L-Isoleucine [mitochondrion]. Isoleucine mitochondrial transport, no gene assigned.
- (S)-3-Methyl-2-oxopentanoate [cytoplasm] + H+ [cytoplasm] => (S)-3-Methyl-2-oxopentanoate [mitochondrion] + H+ [mitochondrion]. 3-Methyl-2-oxopentanoate mitochondrial transport via proton symport, no gene assigned.
- Formaldehyde [mitochondrion] <=> Formaldehyde [cytoplasm]. formaldehyde transport via diffusion (mitochondrial), no gene assigned.
- dCTP [cytoplasm] + dUDP [mitochondrion] => dCTP [mitochondrion] + dUDP [cytoplasm]. dCTP transport via dUDP antiport, encoded by 60386.1.
- CO2 [cytoplasm] <=> CO2 [mitochondrion]. CO2 transport (diffusion), mitochondrial, no gene assigned.
- L-Glutamine [cytoplasm] => L-Glutamine [mitochondrion]. L-glutamine transport via electroneutral transporter, no gene assigned.
- Cholesterol [cytoplasm] <=> Cholesterol [mitochondrion]. cholesterol intracellular transport, no gene assigned.
- Cholesterol [endoplasmic_reticulum] <=> Cholesterol [mitochondrion]. cholesterol intracellular transport, no gene assigned.
- 3alpha,7alpha-Dihydroxy-5beta-cholestane [cytoplasm] <=> 3alpha,7alpha-Dihydroxy-5beta-cholestane [mitochondrion]. lipid, flip-flop intracellular transport, no gene assigned.
- heptaglutamyl folate (THF) [mitochondrion] => heptaglutamyl folate (THF) [cytoplasm]. 7-glutamyl-THF transport,m mitochondrial, no gene assigned.
- L-3-Amino-isobutanoate [mitochondrion] => L-3-Amino-isobutanoate [cytoplasm]. 3-amino-isobutyrate transport, mitochondrial, no gene assigned.
- beta-Alanine [cytoplasm] <=> beta-Alanine [mitochondrion]. Beta-alanine reversible mitochondrial transport (diffusion), no gene assigned.
- 5,6,7,8-Tetrahydrofolate [cytoplasm] <=> 5,6,7,8-Tetrahydrofolate [mitochondrion]. 5,6,7,8-Tetrahydrofolate transport, diffusion, mitochondrial, no gene assigned.
- Choline [cytoplasm] <=> Choline [mitochondrion]. choline transport via diffusion (cytosol to mitochondria), no gene assigned.
- L-Proline [cytoplasm] <=> L-Proline [mitochondrion]. L-proline transport, mitochondrial, no gene assigned.
- dATP [cytoplasm] + dUDP [mitochondrion] => dATP [mitochondrion] + dUDP [cytoplasm]. dATP transport via dUDP antiport, encoded by 60386.1.
- S-Adenosyl-L-homocysteine [mitochondrion] + S-Adenosyl-L-methionine [cytoplasm] <=> S-Adenosyl-L-homocysteine [cytoplasm] + S-Adenosyl-L-methionine [mitochondrion]. S-Adenosyl-L-methionine reversible transport, mitochondrial, encoded by (115286.3) or (115286.2) or (115286.1).
- N,N-Dimethylglycine [cytoplasm] <=> N,N-Dimethylglycine [mitochondrion]. dimethylglycine transport via diffusion (cytosol to mitochondria), no gene assigned.
- (R)-3-Hydroxybutanoate [cytoplasm] + H+ [cytoplasm] <=> (R)-3-Hydroxybutanoate [mitochondrion] + H+ [mitochondrion]. (R)-3-Hydroxybutanoate mitochondrial transport via H+ symport, no gene assigned.
- Butyrate (n-C4:0) [cytoplasm] + H+ [cytoplasm] <=> Butyrate (n-C4:0) [mitochondrion] + H+ [mitochondrion]. Butyrate mitochondrial transport via proton symport, reversible, encoded by 6566.1.
- 10-Formyltetrahydrofolate [cytoplasm] <=> 10-Formyltetrahydrofolate [mitochondrion]. 10-Formyltetrahydrofolate mitochondrial transport via diffusion, no gene assigned.
- H+ [cytoplasm] + Ornithine [mitochondrion] <=> H+ [mitochondrion] + Ornithine [cytoplasm]. ornithine mitochondrial transport via proton antiport, encoded by (83884.1) or (10166.1).
- L-Citrulline [cytoplasm] + H+ [cytoplasm] + Ornithine [mitochondrion] <=> L-Citrulline [mitochondrion] + H+ [mitochondrion] + Ornithine [cytoplasm]. ornithine mitochondrial transport exchange with citruline, encoded by (10166.1) or (83884.1).
- L-Citrulline [mitochondrion] <=> L-Citrulline [cytoplasm]. citrulline mitochondrial transport via proton antiport, encoded by (83884.1) or (10166.1).
- O2 [cytoplasm] <=> O2 [mitochondrion]. O2 transport (diffusion), no gene assigned.
- Acetaldehyde [mitochondrion] <=> Acetaldehyde [cytoplasm]. acetaldehyde mitochondrial diffusion, no gene assigned.
- H+ [mitochondrion] + L-Lysine [cytoplasm] <=> H+ [cytoplasm] + L-Lysine [mitochondrion]. Lysine mitochondrial transport via ornithine carrier, encoded by (83884.1) or (10166.1).
- H+ [cytoplasm] + L-Lactate [cytoplasm] <=> H+ [mitochondrion] + L-Lactate [mitochondrion]. L-lactate transport, mitochondrial, encoded by 6566.1.
- L-Arginine [cytoplasm] + H+ [mitochondrion] <=> L-Arginine [mitochondrion] + H+ [cytoplasm]. arginine mitochondrial transport via ornithine carrier, encoded by (83884.1) or (10166.1).
- Hydrogen peroxide [cytoplasm] <=> Hydrogen peroxide [mitochondrion]. hydrogen peroxide mitochondrial transport, no gene assigned.
- dGDP [mitochondrion] + dGTP [cytoplasm] => dGDP [cytoplasm] + dGTP [mitochondrion]. dGTP transport via dGDP antiport, encoded by 60386.1.
- L-Carnitine [mitochondrion] => L-Carnitine [cytoplasm]. L-carnitine transport out of mitochondria via diffusion, encoded by 788.1.
- 3alpha,7alpha,12alpha-Trihydroxy-5beta-cholestane [cytoplasm] <=> 3alpha,7alpha,12alpha-Trihydroxy-5beta-cholestane [mitochondrion]. lipid, flip-flop intracellular transport, no gene assigned.
- L-Glutamate [cytoplasm] + H+ [cytoplasm] <=> L-Glutamate [mitochondrion] + H+ [mitochondrion]. L-glutamate reversible transport via proton symport, mitochondrial, encoded by (83733.1) or (8604.1) or (79751.1) or (10165.1).
- L-Aspartate [mitochondrion] + L-Glutamate [cytoplasm] + H+ [cytoplasm] <=> L-Aspartate [cytoplasm] + L-Glutamate [mitochondrion] + H+ [mitochondrion]. aspartate-glutamate mitochondrial shuttle, encoded by (8604.1) or (10165.1).
- 3-Sulfino-L-alanine [mitochondrion] + L-Aspartate [cytoplasm] <=> 3-Sulfino-L-alanine [cytoplasm] + L-Aspartate [mitochondrion]. cysteinesulfinate-aspartate mitochondrial shuttle, encoded by (10165.1) or (8604.1).
- dADP [mitochondrion] + dATP [cytoplasm] => dADP [cytoplasm] + dATP [mitochondrion]. dATP transport via dADP antiport, encoded by 60386.1.
- L-Valine [cytoplasm] <=> L-Valine [mitochondrion]. Valine reversible mitochondrial transport, no gene assigned.
- L-Asparagine [cytoplasm] => L-Asparagine [mitochondrion]. L-asparagine transport, mitochondrial, no gene assigned.
- Aminoacetone [mitochondrion] => Aminoacetone [cytoplasm]. Aminoacetone transport (mitochondrial), no gene assigned.
- 3-Methyl-2-oxobutanoate [cytoplasm] + H+ [cytoplasm] => 3-Methyl-2-oxobutanoate [mitochondrion] + H+ [mitochondrion]. 3-methyl-2-oxobutanoate mitochondrial transport via proton symport, no gene assigned.
- dUDP [mitochondrion] + dUTP [cytoplasm] => dUDP [cytoplasm] + dUTP [mitochondrion]. dUTP transport via dUDP antiport, encoded by 60386.1.
- Superoxide anion [cytoplasm] <=> Superoxide anion [mitochondrion]. superoxide anion transport via diffusion (mitochondria), no gene assigned.
- Thiocyanate [mitochondrion] => Thiocyanate [cytoplasm]. Thiocyanate transport via diffusion (mitochondrial), no gene assigned.
- H+ [cytoplasm] => H+ [mitochondrion]. Uncoupling protein, encoded by (9016.1) or (7352.2) or (7352.1) or (7351.1) or (9016.2) or (7350.1) or (9481.1).
- Deoxyguanosine [cytoplasm] <=> Deoxyguanosine [mitochondrion]. deoyguanosine transport in mitochondria, no gene assigned.
- Fe2+ [cytoplasm] + H+ [cytoplasm] => Fe2+ [mitochondrion] + H+ [mitochondrion]. iron (II) transport, no gene assigned.
- 4-Methyl-2-oxopentanoate [cytoplasm] + H+ [cytoplasm] => 4-Methyl-2-oxopentanoate [mitochondrion] + H+ [mitochondrion]. 4-methyl-2-oxopentanoate mitochondrial transport  via proton symport, no gene assigned.
- Cytidine [cytoplasm] <=> Cytidine [mitochondrion]. cytidine facilated transport in mitochondria, encoded by 2030.1.
- Protoheme [mitochondrion] <=> Protoheme [cytoplasm]. Heme transport to cytosol, no gene assigned.
- N-Acetyl-L-aspartate [mitochondrion] => N-Acetyl-L-aspartate [cytoplasm]. N-acetyl-L-aspartate transport (mitochondria to cytosol), no gene assigned.
- Adenosine [cytoplasm] <=> Adenosine [mitochondrion]. adenosine facilated transport in mitochondria, encoded by 2030.1.
- heptaglutamyl folate (DHF) [mitochondrion] => heptaglutamyl folate (DHF) [cytoplasm]. 7-glutamyl-DHF transport,m mitochondrial, no gene assigned.
- CDP diacylglycerol (homo sapiens) [cytoplasm] <=> CDP diacylglycerol (homo sapiens) [mitochondrion]. intracellular transport, no gene assigned.
- dGTP [cytoplasm] + dTDP [mitochondrion] => dGTP [mitochondrion] + dTDP [cytoplasm]. dGTP transport via dTDP antiport, encoded by 60386.1.
- dGDP [mitochondrion] + dTDP [cytoplasm] => dGDP [cytoplasm] + dTDP [mitochondrion]. dTDP transport via dGTP antiport, encoded by 60386.1.
- dTDP [mitochondrion] + dUTP [cytoplasm] => dTDP [cytoplasm] + dUTP [mitochondrion]. dUTP transport via dTDP antiport, encoded by 60386.1.
- dCDP [mitochondrion] + dTDP [cytoplasm] => dCDP [cytoplasm] + dTDP [mitochondrion]. dTDP transport via dCDP antiport, encoded by 60386.1.
- ATP [mitochondrion] + dCDP [cytoplasm] => ATP [cytoplasm] + dCDP [mitochondrion]. dCDP transport via ATP antiport, encoded by 60386.1.
- dCDP [mitochondrion] + dUTP [cytoplasm] => dCDP [cytoplasm] + dUTP [mitochondrion]. dUTP transport via dCDP antiport, encoded by 60386.1.
- dCDP [mitochondrion] + dTTP [cytoplasm] => dCDP [cytoplasm] + dTTP [mitochondrion]. dTTP transport via dCDP antiport, encoded by 60386.1.
- dCDP [mitochondrion] + dGTP [cytoplasm] => dCDP [cytoplasm] + dGTP [mitochondrion]. dGTP transport via dCDP antiport, encoded by 60386.1.
- dADP [mitochondrion] + dTDP [cytoplasm] => dADP [cytoplasm] + dTDP [mitochondrion]. dTDP transport via dADP antiport, encoded by 60386.1.
- dTDP [cytoplasm] + dUDP [mitochondrion] => dTDP [mitochondrion] + dUDP [cytoplasm]. dTDP transport via dUDP antiport, encoded by 60386.1.

Genes: 60386.1, 6566.1, 6576.1, 788.1, 1468.1, 10396.1, 57194.1, 115286.3, 115286.2, 115286.1, 8604.1, 10165.1, 83884.1, 10166.1, 83733.1, 79751.1, 9016.1, 7352.2, 7352.1, 7351.1, 9016.2, 7350.1, 9481.1, 2030.1

Subsystem: Transport, Mitochondrial